One subsystem of OptFlux repository model iAbaylyiV4, a genome-scale metabolic model of Acinetobacter baylyi ADP1: 1 reaction and 1 gene.
The model file names no subsystems; reactions are grouped by the subsystem or pathway that their identifiers have in BiGG, VMH, KEGG or MetaCyc, so a group may be only a fragment of its pathway.

1. dctp deaminase
   dctp + h2o -> nh4+ + dutp  (cytosol)
   Genes: dcd [ACIAD0776]

Subsystem: pyrimidine deoxyribonucleotides de novo biosynthesis II